Metabolic network model
13C-metabolic flux ratio and novel carbon path analyses confirmed that Trichoderma reesei uses primarily the respirative pathway also on the preferred carbon source glucose. Paula Jouhten, et al. BMC Syst Biol. 2009;3:104-104. PMC2776023, F6

Metabolic network model. Eukaryotic central carbon metabolism network model [].
